Phenobarbital (part 6 of 7)
Mus musculus, Comparative Toxicogenomics Database, MeSH D010634

- NR1I3 protein affects the reaction [Phenobarbital results in decreased expression of PGLYRP2 mRNA] (PMID 19482888)
- NR1I3 protein affects the reaction [Phenobarbital results in decreased expression of PIGR mRNA] (PMID 19482888)
- NR1I3 protein affects the reaction [Phenobarbital results in decreased expression of PIGY mRNA] (PMID 19482888)
- NR1I3 protein affects the reaction [Phenobarbital results in decreased expression of PIPOX mRNA] (PMID 19482888)
- NR1I3 protein affects the reaction [Phenobarbital results in decreased expression of PKD2 mRNA] (PMID 19482888)
- NR1I3 protein affects the reaction [Phenobarbital results in decreased expression of PKHD1 mRNA] (PMID 19482888)
- NR1I3 protein affects the reaction [Phenobarbital results in decreased expression of PLCL2 mRNA] (PMID 19482888)
- NR1I3 protein affects the reaction [Phenobarbital results in decreased expression of PLEKHB1 mRNA] (PMID 19482888)
- NR1I3 protein affects the reaction [Phenobarbital results in decreased expression of PLVAP mRNA] (PMID 19482888)
- NR1I3 protein affects the reaction [Phenobarbital results in decreased expression of PPM1L mRNA] (PMID 19482888)
- NR1I3 protein affects the reaction [Phenobarbital results in decreased expression of PPM1M mRNA] (PMID 19482888)
- NR1I3 protein affects the reaction [Phenobarbital results in decreased expression of PPP1R14A mRNA] (PMID 19482888)
- NR1I3 protein affects the reaction [Phenobarbital results in decreased expression of PRELP mRNA] (PMID 19482888)
- NR1I3 protein affects the reaction [Phenobarbital results in decreased expression of PRODH2 mRNA] (PMID 19482888)
- NR1I3 protein affects the reaction [Phenobarbital results in decreased expression of PTGS1 mRNA] (PMID 19482888)
- NR1I3 protein affects the reaction [Phenobarbital results in decreased expression of PTPRB mRNA] (PMID 19482888)
- NR1I3 protein affects the reaction [Phenobarbital results in decreased expression of RAMP2 mRNA] (PMID 19482888)
- NR1I3 protein affects the reaction [Phenobarbital results in decreased expression of RBM47 mRNA] (PMID 19482888)
- NR1I3 protein affects the reaction [Phenobarbital results in decreased expression of RELN mRNA] (PMID 19482888)
- NR1I3 protein affects the reaction [Phenobarbital results in decreased expression of RERG mRNA] (PMID 19482888)
- NR1I3 protein affects the reaction [Phenobarbital results in decreased expression of RETSAT mRNA] (PMID 19482888)
- NR1I3 protein affects the reaction [Phenobarbital results in decreased expression of RFNG mRNA] (PMID 19482888)
- NR1I3 protein affects the reaction [Phenobarbital results in decreased expression of RGS16 mRNA] (PMID 19482888)
- NR1I3 protein affects the reaction [Phenobarbital results in decreased expression of RPS4Y2 mRNA] (PMID 19482888)
- NR1I3 protein affects the reaction [Phenobarbital results in decreased expression of RSPO3 mRNA] (PMID 19482888)
- NR1I3 protein affects the reaction [Phenobarbital results in decreased expression of S1PR5 mRNA] (PMID 19482888)
- NR1I3 protein affects the reaction [Phenobarbital results in decreased expression of SCNN1A mRNA] (PMID 19482888)
- NR1I3 protein affects the reaction [Phenobarbital results in decreased expression of SDR9C7 mRNA] (PMID 19482888)
- NR1I3 protein affects the reaction [Phenobarbital results in decreased expression of SDSL mRNA] (PMID 19482888)
- NR1I3 protein affects the reaction [Phenobarbital results in decreased expression of SDS mRNA] (PMID 19482888)
- NR1I3 protein affects the reaction [Phenobarbital results in decreased expression of SERPINA11 mRNA] (PMID 19482888)
- NR1I3 protein affects the reaction [Phenobarbital results in decreased expression of SERPINA12 mRNA] (PMID 19482888)
- NR1I3 protein affects the reaction [Phenobarbital results in decreased expression of SERPINA3G mRNA] (PMID 19482888)
- NR1I3 protein affects the reaction [Phenobarbital results in decreased expression of SERPINA4-PS1 mRNA] (PMID 19482888)
- NR1I3 protein affects the reaction [Phenobarbital results in decreased expression of SERPINA9 mRNA] (PMID 19482888)
- NR1I3 protein affects the reaction [Phenobarbital results in decreased expression of SERPINE2 mRNA] (PMID 19482888)
- NR1I3 protein affects the reaction [Phenobarbital results in decreased expression of SFXN1 mRNA] (PMID 19482888)
- NR1I3 protein affects the reaction [Phenobarbital results in decreased expression of SFXN5 mRNA] (PMID 19482888)
- NR1I3 protein affects the reaction [Phenobarbital results in decreased expression of SGK1 mRNA] (PMID 19482888)
- NR1I3 protein affects the reaction [Phenobarbital results in decreased expression of SLC12A2 mRNA] (PMID 19482888)
- NR1I3 protein affects the reaction [Phenobarbital results in decreased expression of SLC13A2 mRNA] (PMID 19482888)
- NR1I3 protein affects the reaction [Phenobarbital results in decreased expression of SLC17A2 mRNA] (PMID 19482888)
- NR1I3 protein affects the reaction [Phenobarbital results in decreased expression of SLC22A7 mRNA] (PMID 19482888)
- NR1I3 protein affects the reaction [Phenobarbital results in decreased expression of SLC25A47 mRNA] (PMID 19482888)
- NR1I3 protein affects the reaction [Phenobarbital results in decreased expression of SLC25A4 mRNA] (PMID 19482888)
- NR1I3 protein affects the reaction [Phenobarbital results in decreased expression of SLC25A51 mRNA] (PMID 19482888)
- NR1I3 protein affects the reaction [Phenobarbital results in decreased expression of SLC30A10 mRNA] (PMID 19482888)
- NR1I3 protein affects the reaction [Phenobarbital results in decreased expression of SLC3A1 mRNA] (PMID 19482888)
- NR1I3 protein affects the reaction [Phenobarbital results in decreased expression of SLC66A1 mRNA] (PMID 19482888)
- NR1I3 protein affects the reaction [Phenobarbital results in decreased expression of SLC7A2 mRNA] (PMID 19482888)
- NR1I3 protein affects the reaction [Phenobarbital results in decreased expression of SLCO1A1 mRNA] (PMID 19482888)
- NR1I3 protein affects the reaction [Phenobarbital results in decreased expression of SLCO2A1 mRNA] (PMID 19482888)
- NR1I3 protein affects the reaction [Phenobarbital results in decreased expression of SMO mRNA] (PMID 19482888)
- NR1I3 protein affects the reaction [Phenobarbital results in decreased expression of SNTG2 mRNA] (PMID 19482888)
- NR1I3 protein affects the reaction [Phenobarbital results in decreased expression of SOD3 mRNA] (PMID 19482888)
- NR1I3 protein affects the reaction [Phenobarbital results in decreased expression of SREBF1 mRNA] (PMID 19482888)
- NR1I3 protein affects the reaction [Phenobarbital results in decreased expression of SRGN mRNA] (PMID 19482888)
- NR1I3 protein affects the reaction [Phenobarbital results in decreased expression of ST3GAL4 mRNA] (PMID 19482888)
- NR1I3 protein affects the reaction [Phenobarbital results in decreased expression of ST3GAL5 mRNA] (PMID 19482888)
- NR1I3 protein affects the reaction [Phenobarbital results in decreased expression of ST6GALNAC6 mRNA] (PMID 19482888)
- NR1I3 protein affects the reaction [Phenobarbital results in decreased expression of STAB1 mRNA] (PMID 19482888)
- NR1I3 protein affects the reaction [Phenobarbital results in decreased expression of STAB2 mRNA] (PMID 19482888)
- NR1I3 protein affects the reaction [Phenobarbital results in decreased expression of STAP1 mRNA] (PMID 19482888)
- NR1I3 protein affects the reaction [Phenobarbital results in decreased expression of SUCNR1 mRNA] (PMID 19482888)
- NR1I3 protein affects the reaction [Phenobarbital results in decreased expression of SUSD4 mRNA] (PMID 19482888)
- NR1I3 protein affects the reaction [Phenobarbital results in decreased expression of SYDE2 mRNA] (PMID 19482888)
- NR1I3 protein affects the reaction [Phenobarbital results in decreased expression of TACC1 mRNA] (PMID 19482888)
- NR1I3 protein affects the reaction [Phenobarbital results in decreased expression of TARS1 mRNA] (PMID 19482888)
- NR1I3 protein affects the reaction [Phenobarbital results in decreased expression of TAT mRNA] (PMID 19482888)
- NR1I3 protein affects the reaction [Phenobarbital results in decreased expression of TCF21 mRNA] (PMID 19482888)
- NR1I3 protein affects the reaction [Phenobarbital results in decreased expression of TEK mRNA] (PMID 19482888)
- NR1I3 protein affects the reaction [Phenobarbital results in decreased expression of TEX12 mRNA] (PMID 19482888)
- NR1I3 protein affects the reaction [Phenobarbital results in decreased expression of TFDP2 mRNA] (PMID 19482888)
- NR1I3 protein affects the reaction [Phenobarbital results in decreased expression of TGFBI mRNA] (PMID 19482888)
- NR1I3 protein affects the reaction [Phenobarbital results in decreased expression of TGFBR3 mRNA] (PMID 19482888)
- NR1I3 protein affects the reaction [Phenobarbital results in decreased expression of TINAGL1 mRNA] (PMID 19482888)
- NR1I3 protein affects the reaction [Phenobarbital results in decreased expression of TLCD2 mRNA] (PMID 19482888)
- NR1I3 protein affects the reaction [Phenobarbital results in decreased expression of TMEM184C mRNA] (PMID 19482888)
- NR1I3 protein affects the reaction [Phenobarbital results in decreased expression of TMEM204 mRNA] (PMID 19482888)
- NR1I3 protein affects the reaction [Phenobarbital results in decreased expression of TMEM63A mRNA] (PMID 19482888)
- NR1I3 protein affects the reaction [Phenobarbital results in decreased expression of TMEM98 mRNA] (PMID 19482888)
- NR1I3 protein affects the reaction [Phenobarbital results in decreased expression of TPD52L1 mRNA] (PMID 19482888)
- NR1I3 protein affects the reaction [Phenobarbital results in decreased expression of TSHZ2 mRNA] (PMID 19482888)
- NR1I3 protein affects the reaction [Phenobarbital results in decreased expression of TSPAN13 mRNA] (PMID 19482888)
- NR1I3 protein affects the reaction [Phenobarbital results in decreased expression of TSPYL4 mRNA] (PMID 19482888)
- NR1I3 protein affects the reaction [Phenobarbital results in decreased expression of TTC39C mRNA] (PMID 19482888)
- NR1I3 protein affects the reaction [Phenobarbital results in decreased expression of TXNIP mRNA] (PMID 19482888)
- NR1I3 protein affects the reaction [Phenobarbital results in decreased expression of TYMP mRNA] (PMID 19482888)
- NR1I3 protein affects the reaction [Phenobarbital results in decreased expression of UROC1 mRNA] (PMID 19482888)
- NR1I3 protein affects the reaction [Phenobarbital results in decreased expression of VSIG4 mRNA] (PMID 19482888)
- NR1I3 protein affects the reaction [Phenobarbital results in decreased expression of WFDC15B mRNA] (PMID 19482888)
- NR1I3 protein affects the reaction [Phenobarbital results in decreased expression of WFDC2 mRNA] (PMID 19482888)
- NR1I3 protein affects the reaction [Phenobarbital results in decreased expression of WHAMM mRNA] (PMID 19482888)
- NR1I3 protein affects the reaction [Phenobarbital results in decreased expression of WWOX mRNA] (PMID 19482888)
- NR1I3 protein affects the reaction [Phenobarbital results in decreased expression of YRDC mRNA] (PMID 19482888)
- NR1I3 protein affects the reaction [Phenobarbital results in decreased expression of ZAP70 mRNA] (PMID 19482888)
- NR1I3 protein affects the reaction [Phenobarbital results in decreased expression of ZBTB5 mRNA] (PMID 19482888)
- NR1I3 protein affects the reaction [Phenobarbital results in decreased expression of ZDHHC14 mRNA] (PMID 19482888)
- NR1I3 protein affects the reaction [Phenobarbital results in decreased expression of ZFP157 mRNA] (PMID 19482888)
- NR1I3 protein affects the reaction [Phenobarbital results in increased expression of NR5A2 mRNA] (PMID 19482888)
- NR1I3 protein affects the reaction [Phenobarbital results in increased expression of NT5DC2 mRNA] (PMID 19482888)
- NR1I3 protein affects the reaction [Phenobarbital results in increased expression of NT5E mRNA] (PMID 19482888)
- NR1I3 protein affects the reaction [Phenobarbital results in increased expression of NUDT18 mRNA] (PMID 19482888)
- NR1I3 protein affects the reaction [Phenobarbital results in increased expression of NUPR1 mRNA] (PMID 19482888)
- NR1I3 protein affects the reaction [Phenobarbital results in increased expression of NUSAP1 mRNA] (PMID 19482888)
- NR1I3 protein affects the reaction [Phenobarbital results in increased expression of OASL1 mRNA] (PMID 19482888)
- NR1I3 protein affects the reaction [Phenobarbital results in increased expression of OAT mRNA] (PMID 19482888)
- NR1I3 protein affects the reaction [Phenobarbital results in increased expression of OBSCN mRNA] (PMID 19482888)
- NR1I3 protein affects the reaction [Phenobarbital results in increased expression of ORM2 mRNA] (PMID 19482888)
- NR1I3 protein affects the reaction [Phenobarbital results in increased expression of ORM3 mRNA] (PMID 19482888)
- NR1I3 protein affects the reaction [Phenobarbital results in increased expression of P4HA2 mRNA] (PMID 19482888)
- NR1I3 protein affects the reaction [Phenobarbital results in increased expression of PCP4L1 mRNA] (PMID 19482888)
- NR1I3 protein affects the reaction [Phenobarbital results in increased expression of PCTP mRNA] (PMID 19482888)
- NR1I3 protein affects the reaction [Phenobarbital results in increased expression of PDGFA mRNA] (PMID 19482888)
- NR1I3 protein affects the reaction [Phenobarbital results in increased expression of PDGFC mRNA] (PMID 19482888)
- NR1I3 protein affects the reaction [Phenobarbital results in increased expression of PDK4 mRNA] (PMID 19482888)
- NR1I3 protein affects the reaction [Phenobarbital results in increased expression of PDLIM7 mRNA] (PMID 19482888)
- NR1I3 protein affects the reaction [Phenobarbital results in increased expression of PDXK mRNA] (PMID 19482888)
- NR1I3 protein affects the reaction [Phenobarbital results in increased expression of PEPD mRNA] (PMID 19482888)
- NR1I3 protein affects the reaction [Phenobarbital results in increased expression of PFN2 mRNA] (PMID 19482888)
- NR1I3 protein affects the reaction [Phenobarbital results in increased expression of PGD mRNA] (PMID 19482888)
- NR1I3 protein affects the reaction [Phenobarbital results in increased expression of PGM5 mRNA] (PMID 19482888)
- NR1I3 protein affects the reaction [Phenobarbital results in increased expression of PGS1 mRNA] (PMID 19482888)
- NR1I3 protein affects the reaction [Phenobarbital results in increased expression of PHLDA1 mRNA] (PMID 19482888)
- NR1I3 protein affects the reaction [Phenobarbital results in increased expression of PHLDA2 mRNA] (PMID 19482888)
- NR1I3 protein affects the reaction [Phenobarbital results in increased expression of PHLDA3 mRNA] (PMID 19482888)
- NR1I3 protein affects the reaction [Phenobarbital results in increased expression of PI4K2B mRNA] (PMID 19482888)
- NR1I3 protein affects the reaction [Phenobarbital results in increased expression of PIR mRNA] (PMID 19482888)
- NR1I3 protein affects the reaction [Phenobarbital results in increased expression of PITPNM1 mRNA] (PMID 19482888)
- NR1I3 protein affects the reaction [Phenobarbital results in increased expression of PKLR mRNA] (PMID 19482888)
- NR1I3 protein affects the reaction [Phenobarbital results in increased expression of PLA2G12A mRNA] (PMID 19482888)
- NR1I3 protein affects the reaction [Phenobarbital results in increased expression of PLA2G2A mRNA] (PMID 19482888)
- NR1I3 protein affects the reaction [Phenobarbital results in increased expression of PLA2G6 mRNA] (PMID 19482888)
- NR1I3 protein affects the reaction [Phenobarbital results in increased expression of PLAT mRNA] (PMID 19482888)
- NR1I3 protein affects the reaction [Phenobarbital results in increased expression of PLIN3 mRNA] (PMID 19482888)
- NR1I3 protein affects the reaction [Phenobarbital results in increased expression of PLPP2 mRNA] (PMID 19482888)
- NR1I3 protein affects the reaction [Phenobarbital results in increased expression of PLSCR1 mRNA] (PMID 19482888)
- NR1I3 protein affects the reaction [Phenobarbital results in increased expression of PLTP mRNA] (PMID 19482888)
- NR1I3 protein affects the reaction [Phenobarbital results in increased expression of PNLIPRP1 mRNA] (PMID 19482888)
- NR1I3 protein affects the reaction [Phenobarbital results in increased expression of PNPLA3 mRNA] (PMID 19482888)
- NR1I3 protein affects the reaction [Phenobarbital results in increased expression of POR mRNA] (PMID 19482888)
- NR1I3 protein affects the reaction [Phenobarbital results in increased expression of PPARG mRNA] (PMID 19482888)
- NR1I3 protein affects the reaction [Phenobarbital results in increased expression of PPL mRNA] (PMID 19482888)
- NR1I3 protein affects the reaction [Phenobarbital results in increased expression of PPP1R15A mRNA] (PMID 19482888)
- NR1I3 protein affects the reaction [Phenobarbital results in increased expression of PRC1 mRNA] (PMID 19482888)
- NR1I3 protein affects the reaction [Phenobarbital results in increased expression of PRDX3 mRNA] (PMID 19482888)
- NR1I3 protein affects the reaction [Phenobarbital results in increased expression of PRIM1 mRNA] (PMID 19482888)
- NR1I3 protein affects the reaction [Phenobarbital results in increased expression of PRKG2 mRNA] (PMID 19482888)
- NR1I3 protein affects the reaction [Phenobarbital results in increased expression of PROM1 mRNA] (PMID 19482888)
- NR1I3 protein affects the reaction [Phenobarbital results in increased expression of PRSS8 mRNA] (PMID 19482888)
- NR1I3 protein affects the reaction [Phenobarbital results in increased expression of PRUNE1 mRNA] (PMID 19482888)
- NR1I3 protein affects the reaction [Phenobarbital results in increased expression of PSMD8 mRNA] (PMID 19482888)
- NR1I3 protein affects the reaction [Phenobarbital results in increased expression of PTGR1 mRNA] (PMID 19482888)
- NR1I3 protein affects the reaction [Phenobarbital results in increased expression of PTTG1 mRNA] (PMID 19482888)
- NR1I3 protein affects the reaction [Phenobarbital results in increased expression of PYGB mRNA] (PMID 19482888)
- NR1I3 protein affects the reaction [Phenobarbital results in increased expression of RAB33A mRNA] (PMID 19482888)
- NR1I3 protein affects the reaction [Phenobarbital results in increased expression of RACGAP1 mRNA] (PMID 19482888)
- NR1I3 protein affects the reaction [Phenobarbital results in increased expression of RAD51B mRNA] (PMID 19482888)
- NR1I3 protein affects the reaction [Phenobarbital results in increased expression of RAD51 mRNA] (PMID 19482888)
- NR1I3 protein affects the reaction [Phenobarbital results in increased expression of RALGPS2 mRNA] (PMID 19482888)
- NR1I3 protein affects the reaction [Phenobarbital results in increased expression of RAPGEF4 mRNA] (PMID 19482888)
- NR1I3 protein affects the reaction [Phenobarbital results in increased expression of RARB mRNA] (PMID 19482888)
- NR1I3 protein affects the reaction [Phenobarbital results in increased expression of RASL11B mRNA] (PMID 19482888)
- NR1I3 protein affects the reaction [Phenobarbital results in increased expression of RBBP8 mRNA] (PMID 19482888)
- NR1I3 protein affects the reaction [Phenobarbital results in increased expression of RBL1 mRNA] (PMID 19482888)
- NR1I3 protein affects the reaction [Phenobarbital results in increased expression of RBM24 mRNA] (PMID 19482888)
- NR1I3 protein affects the reaction [Phenobarbital results in increased expression of RBM43 mRNA] (PMID 19482888)
- NR1I3 protein affects the reaction [Phenobarbital results in increased expression of RBP1 mRNA] (PMID 19482888)
- NR1I3 protein affects the reaction [Phenobarbital results in increased expression of RCAN2 mRNA] (PMID 19482888)
- NR1I3 protein affects the reaction [Phenobarbital results in increased expression of RCE1 mRNA] (PMID 19482888)
- NR1I3 protein affects the reaction [Phenobarbital results in increased expression of REC8 mRNA] (PMID 19482888)
- NR1I3 protein affects the reaction [Phenobarbital results in increased expression of REEP1 mRNA] (PMID 19482888)
- NR1I3 protein affects the reaction [Phenobarbital results in increased expression of RELL1 mRNA] (PMID 19482888)
- NR1I3 protein affects the reaction [Phenobarbital results in increased expression of REPS1 mRNA] (PMID 19482888)
- NR1I3 protein affects the reaction [Phenobarbital results in increased expression of RHBDF1 mRNA] (PMID 19482888)
- NR1I3 protein affects the reaction [Phenobarbital results in increased expression of RHBDF2 mRNA] (PMID 19482888)
- NR1I3 protein affects the reaction [Phenobarbital results in increased expression of RHBG mRNA] (PMID 19482888)
- NR1I3 protein affects the reaction [Phenobarbital results in increased expression of RHPN2 mRNA] (PMID 19482888)
- NR1I3 protein affects the reaction [Phenobarbital results in increased expression of RIAN mRNA] (PMID 23091169)
- NR1I3 protein affects the reaction [Phenobarbital results in increased expression of RNF145 mRNA] (PMID 19482888)
- NR1I3 protein affects the reaction [Phenobarbital results in increased expression of RNPEP mRNA] (PMID 19482888)
- NR1I3 protein affects the reaction [Phenobarbital results in increased expression of RPA1 mRNA] (PMID 19482888)
- NR1I3 protein affects the reaction [Phenobarbital results in increased expression of RRM2 mRNA] (PMID 19482888)
- NR1I3 protein affects the reaction [Phenobarbital results in increased expression of RSAD2 mRNA] (PMID 19482888)
- NR1I3 protein affects the reaction [Phenobarbital results in increased expression of RTKN mRNA] (PMID 19482888)
- NR1I3 protein affects the reaction [Phenobarbital results in increased expression of S100A10 mRNA] (PMID 19482888)
- NR1I3 protein affects the reaction [Phenobarbital results in increased expression of S100A6 mRNA] (PMID 19482888)
- NR1I3 protein affects the reaction [Phenobarbital results in increased expression of SCAMP5 mRNA] (PMID 19482888)
- NR1I3 protein affects the reaction [Phenobarbital results in increased expression of SCD2 mRNA] (PMID 19482888)
- NR1I3 protein affects the reaction [Phenobarbital results in increased expression of SCMH1 mRNA] (PMID 19482888)
- NR1I3 protein affects the reaction [Phenobarbital results in increased expression of SECTM1A mRNA] (PMID 19482888)
- NR1I3 protein affects the reaction [Phenobarbital results in increased expression of SEMA3B mRNA] (PMID 19482888)
- NR1I3 protein affects the reaction [Phenobarbital results in increased expression of SERPINB9G mRNA] (PMID 19482888)
- NR1I3 protein affects the reaction [Phenobarbital results in increased expression of SGMS1 mRNA] (PMID 19482888)
- NR1I3 protein affects the reaction [Phenobarbital results in increased expression of SGO1 mRNA] (PMID 19482888)
- NR1I3 protein affects the reaction [Phenobarbital results in increased expression of SGO2 mRNA] (PMID 19482888)
- NR1I3 protein affects the reaction [Phenobarbital results in increased expression of SHCBP1 mRNA] (PMID 19482888)
- NR1I3 protein affects the reaction [Phenobarbital results in increased expression of SHF mRNA] (PMID 19482888)
- NR1I3 protein affects the reaction [Phenobarbital results in increased expression of SIDT1 mRNA] (PMID 19482888)
- NR1I3 protein affects the reaction [Phenobarbital results in increased expression of SIVA1 mRNA] (PMID 19482888)
- NR1I3 protein affects the reaction [Phenobarbital results in increased expression of SLC10A2 mRNA] (PMID 19482888)
- NR1I3 protein affects the reaction [Phenobarbital results in increased expression of SLC13A3 mRNA] (PMID 19482888)
- NR1I3 protein affects the reaction [Phenobarbital results in increased expression of SLC16A7 mRNA] (PMID 19482888)
- NR1I3 protein affects the reaction [Phenobarbital results in increased expression of SLC1A1 mRNA] (PMID 19482888)
- NR1I3 protein affects the reaction [Phenobarbital results in increased expression of SLC1A2 mRNA] (PMID 19482888)
- NR1I3 protein affects the reaction [Phenobarbital results in increased expression of SLC1A5 mRNA] (PMID 19482888)
- NR1I3 protein affects the reaction [Phenobarbital results in increased expression of SLC20A1 mRNA] (PMID 19482888)
- NR1I3 protein affects the reaction [Phenobarbital results in increased expression of SLC22A1 mRNA] (PMID 19482888)
- NR1I3 protein affects the reaction [Phenobarbital results in increased expression of SLC22A3 mRNA] (PMID 19482888)
- NR1I3 protein affects the reaction [Phenobarbital results in increased expression of SLC26A4 mRNA] (PMID 19482888)
- NR1I3 protein affects the reaction [Phenobarbital results in increased expression of SLC37A1 mRNA] (PMID 19482888)
- NR1I3 protein affects the reaction [Phenobarbital results in increased expression of SLC39A4 mRNA] (PMID 19482888)
- NR1I3 protein affects the reaction [Phenobarbital results in increased expression of SLC48A1 mRNA] (PMID 19482888)
- NR1I3 protein affects the reaction [Phenobarbital results in increased expression of SLC66A3 mRNA] (PMID 19482888)
- NR1I3 protein affects the reaction [Phenobarbital results in increased expression of SLC6A9 mRNA] (PMID 19482888)
- NR1I3 protein affects the reaction [Phenobarbital results in increased expression of SLC7A11 mRNA] (PMID 19482888)
- NR1I3 protein affects the reaction [Phenobarbital results in increased expression of SLC7A5 mRNA] (PMID 19482888)
- NR1I3 protein affects the reaction [Phenobarbital results in increased expression of SLCO1A4 mRNA] (PMID 19482888)
- NR1I3 protein affects the reaction [Phenobarbital results in increased expression of SLPI mRNA] (PMID 19482888)
- NR1I3 protein affects the reaction [Phenobarbital results in increased expression of SMC4 mRNA] (PMID 19482888)
- NR1I3 protein affects the reaction [Phenobarbital results in increased expression of SMPD2 mRNA] (PMID 19482888)
- NR1I3 protein affects the reaction [Phenobarbital results in increased expression of SNHG11 mRNA] (PMID 19482888)
- NR1I3 protein affects the reaction [Phenobarbital results in increased expression of SNX10 mRNA] (PMID 19482888)
- NR1I3 protein affects the reaction [Phenobarbital results in increased expression of SNX16 mRNA] (PMID 19482888)
- NR1I3 protein affects the reaction [Phenobarbital results in increased expression of SOWAHB mRNA] (PMID 19482888)
- NR1I3 protein affects the reaction [Phenobarbital results in increased expression of SPC24 mRNA] (PMID 19482888)
- NR1I3 protein affects the reaction [Phenobarbital results in increased expression of SPC25 mRNA] (PMID 19482888)
- NR1I3 protein affects the reaction [Phenobarbital results in increased expression of SPICE1 mRNA] (PMID 19482888)
- NR1I3 protein affects the reaction [Phenobarbital results in increased expression of SPRR1A mRNA] (PMID 19482888)
- NR1I3 protein affects the reaction [Phenobarbital results in increased expression of SPTLC2 mRNA] (PMID 19482888)
- NR1I3 protein affects the reaction [Phenobarbital results in increased expression of SQSTM1 mRNA] (PMID 19482888)
- NR1I3 protein affects the reaction [Phenobarbital results in increased expression of SRXN1 mRNA] (PMID 19482888)
- NR1I3 protein affects the reaction [Phenobarbital results in increased expression of SSC4D mRNA] (PMID 19482888)
- NR1I3 protein affects the reaction [Phenobarbital results in increased expression of STBD1 mRNA] (PMID 19482888)
- NR1I3 protein affects the reaction [Phenobarbital results in increased expression of STRBP mRNA] (PMID 19482888)
- NR1I3 protein affects the reaction [Phenobarbital results in increased expression of SULT1C2 mRNA] (PMID 19482888)
- NR1I3 protein affects the reaction [Phenobarbital results in increased expression of SULT1E1 mRNA] (PMID 19482888)
- NR1I3 protein affects the reaction [Phenobarbital results in increased expression of SYNPO mRNA] (PMID 19482888)
- NR1I3 protein affects the reaction [Phenobarbital results in increased expression of SYT12 mRNA] (PMID 19482888)
- NR1I3 protein affects the reaction [Phenobarbital results in increased expression of TACC3 mRNA] (PMID 19482888)
- NR1I3 protein affects the reaction [Phenobarbital results in increased expression of TBCEL mRNA] (PMID 19482888)
- NR1I3 protein affects the reaction [Phenobarbital results in increased expression of TBX3 mRNA] (PMID 19482888)
- NR1I3 protein affects the reaction [Phenobarbital results in increased expression of TCEAL8 mRNA] (PMID 19482888)
- NR1I3 protein affects the reaction [Phenobarbital results in increased expression of TCF7 mRNA] (PMID 19482888)
- NR1I3 protein affects the reaction [Phenobarbital results in increased expression of TEKT5 mRNA] (PMID 19482888)
- NR1I3 protein affects the reaction [Phenobarbital results in increased expression of TENM3 mRNA] (PMID 19482888)
- NR1I3 protein affects the reaction [Phenobarbital results in increased expression of TFCP2L1 mRNA] (PMID 19482888)
- NR1I3 protein affects the reaction [Phenobarbital results in increased expression of TGM1 mRNA] (PMID 19482888)
- NR1I3 protein affects the reaction [Phenobarbital results in increased expression of TGM2 mRNA] (PMID 19482888)
